Pathway: CMP-3-deoxy-D-manno-octulosonate biosynthesis
Organism: Rhizobium meliloti (strain 1021) (Ensifer meliloti) (Sinorhizobium meliloti)

Class: Nucleotide-sugar biosynthesis

Sub-pathway: CMP-3-deoxy-D-manno-octulosonate from 3-deoxy-D-manno-octulosonate and CTP
Step 1 of 1: 3-deoxy-manno-octulosonate cytidylyltransferase, gene kdsB (R00223), UniProt Q92SX6, EC 2.7.7.38
  3-deoxy-alpha-D-manno-oct-2-ulosonate + CTP = CMP-3-deoxy-beta-D-manno-octulosonate + diphosphate [RHEA:23448]
  Location: Cytoplasm
  Function: Activates KDO (a required 8-carbon sugar) for incorporation into bacterial lipopolysaccharide in Gram-negative bacteria.
  Evidence for the pathway: by sequence model
